References for The 4 TMS TMEM179 (TMEM179) Family (TC 9.B.201)
============================================================

Attwood, M.M., A. Krishnan, V. Pivotti, S. Yazdi, M.S. Almén, and H.B. Schiöth. (2016). Topology based identification and comprehensive classification of four-transmembrane helix containing proteins (4TMs) in the human genome. BMC Genomics 17: 268.